Type: protein
Organism: Homo sapiens

Targets:
1. [this protein] up-regulates NCSTN by binding. PMID 12297508
2. [this protein] up-regulates PSEN1 by binding. PMID 12522139, PMID 12297508
3. [this protein] up-regulates PSEN2 by binding. PMID 12297508
4. [this protein] up-regulates PSENEN by binding. PMID 12522139
5. [this protein] is a component of gamma-secretase (complex). PMID 25610395

Regulator: APH1A
Identifier: Q96BI3
Protein name: Gamma-secretase subunit APH-1A